SPRED2: innate immunity interactions
Curated in InnateDB. Organism: Homo sapiens.

SPRED2 interacts with ELAVL1 (physical association; SPRED2 rna). anti bait coimmunoprecipitation, epithelial cell, cervical cancer cell line, PMID 19322201
SPRED2 interacts with SQSTM1 (physical association). coimmunoprecipitation, epithelial cell, neuroblastoma cell line, PMID 19822672; affinity chromatography technology, PMID 19822672